sall4 (ZFIN:ZDB-GENE-060328-2)
Organism: Danio rerio
Type: Gene Ontology causal activity model

Annotated activities:
- sall4 has chromatin binding [direct assay: PMID 24286030]
- sall4 acts causally upstream of or within embryonic pectoral fin morphogenesis [mutant phenotype: PMID 16501170]
- sall4 acts causally upstream of or within positive regulation of fibroblast growth factor receptor signaling pathway [mutant phenotype: PMID 16501170]